MNXR199834: reaction in the MetaNetX namespace

Reaction: galacamine = talamine
Mass and charge balanced.

The same reaction in each source database:
- MetaCyc RXN-23146: galacamine => talamine
